Rhbdf2: innate immunity interactions
Curated in InnateDB. Organism: Mus musculus.

Adam17 interacts with Rhbdf2 (physical association). anti tag coimmunoprecipitation, fibroblast, embryo, PMID 22246778